Pathway figure: Transcriptome analysis of human adipocytes implicates the NOD-like receptor pathway in obesity-induced adipose inflammation
Paper: Transcriptome analysis of human adipocytes implicates the NOD-like receptor pathway in obesity-induced adipose inflammation. Zheng Yin, et al. Mol Cell Endocrinol. ;394(0):80-87. PMC4219530, Figure 1
Automatic matches of the figure's words to Homo sapiens gene names (unchecked): TAB1, BIRC3, CXCL1, TNF, NLRP3, CARD6, CCL2, MAPK3, PSTPIP1, PYCARD, PYDC1, IKBKG, TRAF6, NLRC4, CHUK, IKBKB, CARD9, MAPK10, NOD1, RIPK2, NOD2, CASP8, MEFV, CASP1, IL1B

Caption: A) Network analysis of KEGG pathways enriched in SQ adipocytes of obese vs. lean women indicating pathways enriched with up- (red) or down-regulated (blue) genes. Line thickness depicts gene overlap (minimum 30% overlap with the smaller pathway). B) Heat map of up-(red) and down-regulated (green) NOD-signaling- and NLR-inflammasome-related genes (red and blue dots, respectively). C) Schematic of the NLR pathway. Red lines indicate direct (solid) and indirect (dashed) activation, while black lines denote inhibitory regulations (adapted from KEGG map). D) NLR inflammasome genes differentially-regulated in array data of obese vs. lean subjects.
